Compound: N-Acetyl-beta-neuraminate
KEGG compound C19910
Also called: beta-Neu5Ac

[Properties]
- Formula: C11H19NO9
- Exact mass: 309.1060
- Mol weight: 309.27

[Reactions]
- N-Acetyl-alpha-neuraminate <=> N-Acetyl-beta-neuraminate (R09797, EC 5.1.3.24)
- Aceneuramate <=> N-Acetyl-beta-neuraminate (R12770, EC 5.1.3.24)

[Cross-references]
- PubChem: 135626376
- PDB-CCD: SLB[PDBj]
